Organism: Homo sapiens

Regulation collected from pathway and interaction resources:
1. AR (Androgen receptor) regulates transcription of [this gene product] [HTRIdb; PMID 20610535]

Intercellular roles and location: transmembrane

Target: TMCO5B
Identifier: A8MYB1
Protein name: Transmembrane and coiled-coil domain-containing protein 5B